A KEGG ortholog group

[Pathways]
JAK-STAT signaling pathway (map04630)

[Diseases]
Type 1 diabetes mellitus (H00408)

[Functional classification]
KEGG Orthology (KO) > Brite Hierarchies > Protein families: metabolism > Protein phosphatases and associated proteins
Enzymes > 3. Hydrolases > 3.1  Acting on ester bonds > 3.1.3  Phosphoric-monoester hydrolases > 3.1.3.48  protein-tyrosine-phosphatase
Protein phosphatases and associated proteins > Protein tyrosine phosphatases (PTPs) > Class I PTPs (Classical) > Non-receptor PTPs

This ortholog is tyrosine-protein phosphatase non-receptor type 2.
KEGG ortholog K18026
Symbol: PTPN2, PTPT
EC: 3.1.3.48

[Genes in model organisms]
Homo sapiens (human): PTPN2
Mus musculus (house mouse): Ptpn2
Rattus norvegicus (rat): Ptpn2
Danio rerio (zebrafish): ptpn2a, ptpn2b

[Cross-references]
GO: 0004725

[References]
Simoncic PD et al. The T cell protein tyrosine phosphatase is a negative regulator of janus family kinases 1 and 3. Curr Biol 12:446-53 (2002) doi:10.1016/S0960-9822(02)00697-8
